Organism: Homo sapiens
Source: scConnect, family

Members (2):
1. HNF4A, HNF4G

Category: 2A. Hepatocyte nuclear factor-4 receptors